Kif3-cadherin-catenin complex
Mus musculus, CORUM

Functions: brain development
Purification: coimmunoprecipitation
Reference: PMID 15834408

Subunits (5):
- Kifap3 (kinesin-associated protein 3): Kinesin-associated protein 3
- Ctnnd1 (catenin delta 1): Catenin delta-1
- Kif3b (kinesin family member 3B): Kinesin-like protein KIF3B
- Cdh2 (cadherin 2): Cadherin-2
- Ctnnb1 (catenin beta 1): Catenin beta-1
